12-epi-hapalindole U synthase
Rhea reaction RHEA:56452

Enzyme classification: EC 5.5.1.32, 12-epi-hapalindole U synthase
Equation: 3-geranyl-3-[(Z)-2-isocyanoethenyl]-1H-indole = 12-epi-hapalindole U
Left side:
- 3-geranyl-3-[(Z)-2-isocyanoethenyl]-1H-indole [3-geranyl-3-[(Z)-2-isocyanovinyl]-3H-indole]: CHEBI:140439; formula C21H24N2, charge 0; SMILES [C-]#[N+]/C=C\C1(C/C=C(\C)CCC=C(C)C)C=Nc2ccccc21
Right side:
- 12-epi-hapalindole U: CHEBI:140441; formula C21H24N2, charge 0; SMILES [C-]#[N+][C@@H]1[C@@H]2c3c[nH]c4cccc(c34)C(C)(C)[C@H]2CC[C@@]1(C)C=C
Reaction SMILES (left to right): [C-]#[N+]/C=C\C1(C/C=C(\C)CCC=C(C)C)C=NC2=CC=CC=C21>>[H][C@@]12C3=CNC4=C3C(=CC=C4)C(C)(C)[C@@]1([H])CC[C@@](C)(C=C)[C@@H]2[N+]#[C-]
Status: approved, chemically balanced.
Cross-references: MetaCyc RXN-19273; KEGG R12005

Literature: PMID:26629885
